Pathway figure: MINA Workflow
Paper: Molecular Interaction Network Approach (MINA) identifies association of novel candidate disease genes. Sam Kara, et al. MethodsX. 2019;6:1286-1291. PMC6555892, Fig. 1
Possible Homo sapiens genes, matched automatically to the figure's text: ATG12, CXCL9, DGKA, EGFR, GRB2, IL10RA, IL12RB2, IL18R1, PTPN22, IFIH1, STAT4, IL12A, IL2, IL21, IL2RA, SH2B3, PTPN2

Caption: Schematic representation of MINA Workflow. Numbers in bold represent the MINA steps; 1- Seed genes selected, 2- Ingenuity Pathway Analysis (IPA) core tool created and score-ranked networks, 3- Top ranking network selected with the highest p-value, 4- Candidate genes are identified, 5- Candidate genes Validation, in primary database, and 6- Candidate genes replication in different GWAS and/ or new case: control study.
